(Gal)2 (GlcNAc)4 (LFuc)2 (Man)3
KEGG glycan G04452

Properties
- Mass: 1933.8
- Composition: (Gal)2 (GlcNAc)4 (LFuc)2 (Man)3

Cross-references
- CCSD
- GlyTouCan: G10529ZR
- JCGGDB: JCGG-STR010963
